Automatic matches of the figure's words to Mus musculus gene names (unchecked): Ace, Ace2, Ang3, Ang2, Ang4, Ang5, Ang6

Caption: The physiological role of ACE and ACE2 in the RAS pathway. During hypotension, the juxtaglomerular cells of the renal system releases renin into the blood that circulates into the body. Renin subsequently breaks down Angiotensinogen to Ang I. The Ang I, with the help of ACE is further converted to Ang II, which leads to elevated blood pressure, vasoconstriction, aldosterone secretion and downstream pathophysiological effects through AT1R pathway. Alternatively, these effects would be inhibited if Ang II mediates its effects through AT2R pathway (resulting in vasodilatory effect). The Ang II is further broken down to Ang 1-7 by ACE2 that elicits antagonistic effect to Ang II as Ang 1-7 that binds with Mas receptor (MasR) resulting in anti-inflammatory, antiproliferative, and vasodilatory effects. ADAM17 is known to be responsible for shedding membrane anchored proteins, thus releasing soluble ACE2
Paper: Human cell receptors: potential drug targets to combat COVID-19. Pawan Kumar Raghav, et al. Amino Acids. 2021;53(6):813-842. PMC8097256, F4
Pathway figure: Human cell receptors: potential drug targets to combat COVID-19
